A compound

Properties
  Formula: (C6H5O7)2. Fe
  Exact mass: 433.9420
  Mol weight: 434.04

Pathways
  ABC transporters (map02010)

The compound described above: Fe(III)dicitrate
KEGG compound C06229
Also called: Iron(III)dicitrate

Cross-references
  PubChem: 8472
